Pathway figure: Reactive Oxygen Species in Modulating the Caenorhabditis elegans Immune Response
Paper: The Role of Reactive Oxygen Species in Modulating the Caenorhabditis elegans Immune Response. Katie C. McCallum, et al. PLoS Pathog. 2016 Nov;12(11):e1005923. PMC5104326, F1
Text mining of the figure suggests these Caenorhabditis elegans genes: skpo-1, skn-1, daf-16, cst-1, hif-1, rho-1, bli-3

Caption: During pathogen infection, BLI-3-generated ROS may be utilized (A) by SKPO-1 to generate more potent antimicrobials (B) to maintain protective barriers; (C) to activate DAF-16, via oxidation of CST-1, to increase the expression of protective immune response genes; and/or (D) as a signaling molecule to activate SKN-1, via the p38 MAPK pathway, to maintain redox homeostasis during infection. Alternatively, pathogen infection stimulates the release of mitochondrial ROS (mtROS). These mtROS (E) facilitate HIF-1 and AMPK-dependent immunity. (F) Alternatively, during infection, wounding-dependent release of calcium causes mtROS release, relieving repression of protective actin assembly via oxidation of RHO-1.
